A lipid-related gene of Rattus norvegicus (LIPID MAPS Proteome Database).

GO function: serine C-palmitoyltransferase activity (IEA)
GO component: serine C-palmitoyltransferase complex (IEA)
Domains: Small subunit of serine palmitoyltransferase-like

This is Sptssb, serine palmitoyltransferase, small subunit B (Rattus norvegicus).